Regulon: HpdR regulon
Species: Chloroflexus aggregans DSM 9485
Database: RegPrecise 3
Biological process: Tyrosine degradation
Regulator family: TrmB
Regulator locus tag: Cagg_2745
Regulog: HpdR - Chloroflexia
Regulator type: Transcription factor
Regulation mode: repressor
Size: 2 genes in 1 operons
Method: comparative genomics reconstruction; positions are relative to the first gene's start codon

Regulated operons:
Operon hpdR-hpd
  Site: CACCACTGATAAGTGGTA at -36 (score 6.8)
  hpdR (Cagg_2745): Predicted transcriptional regulator of tyrosine catabolism, TrmB family
  hpd (Cagg_2744): 4-hydroxyphenylpyruvate dioxygenase (EC 1.13.11.27)
